N-Acetyl-D-galactosaminyl-1,4-beta-N-acetylneuraminyl-2,3-alpha-D-galactosyl-1,4-beta-D-glucosylceramide (cpd19033) in ModelSEED biochemistry

formula C50H85N3O26R, charge -1; SMILES *C(=O)N[C@@H](CO[C@@H]1O[C@H](CO)[C@@H](O[C@@H]2O[C@H](CO)[C@H](O)[C@H](O[C@]3(C(=O)[O-])C[C@H](O[C@@H]4O[C@H](CO)[C@H](O)[C@H](O)[C@H]4NC(C)=O)[C@@H](NC(C)=O)[C@H]([C@H](O)[C@H](O)CO)O3)[C@H]2O)[C@H](O)[C@H]1O)[C@H](O)/C=C/CCCCCCCCCCCCC

Synonyms: CPD-15011; GalNAc-beta1->4Neu5Ac-alpha2->3Gal-beta1->4Glc-beta1->1'Cer; N-acetyl-beta-D-galactosaminyl-1,4-(N-acetyl-alpha-neuraminyl-2,3)-alpha-D-galactosyl-1,4-beta-D-glucosylceramide; an N-acetyl-D-galactosaminyl-1,4-alpha-N-acetylneuraminyl-2,3-alpha-D-galactosyl-1,4-beta-D-glucosylceramide; an N-acetyl-D-galactosaminyl-1,4-beta-N-acetylneuraminyl-2,3-alpha-D-galactosyl-1,4-beta-D-glucosylceramide; an N-acetyl-alpha-D-galactosaminyl-1,4-(alpha-N-acetylneuraminyl)-2,3-alpha-D-galactosyl-1,4-beta-D-glucosylceramide; an N-acetyl-beta-D-galactosaminyl-(1->4)-[alpha-N-acetylneuraminyl-(2->3)]-beta-D-galactosyl-(1->4)-beta-D-glucosyl-(1<->1)-ceramide; an N-acetyl-beta-D-galactosaminyl-1,4-(beta-N-acetylneuraminyl)-2,3-alpha-D-galactosyl-1,4-beta-D-glucosylceramide

KEGG C04924; MetaCyc CPD-15011, CPD-7182

Formed in:
- UDP-N-acetyl-D-galactosamine + GM3 <=> UDP + H+ + N-Acetyl-D-galactosaminyl-1,4-beta-N-acetylneuraminyl-2,3-alpha-D-galactosyl-1,4-beta-D-glucosylceramide (rxn15481, EC 2.4.1.165)
- GM3 + UDP-GalNAc <=> UDP + H+ + N-Acetyl-D-galactosaminyl-1,4-beta-N-acetylneuraminyl-2,3-alpha-D-galactosyl-1,4-beta-D-glucosylceramide (rxn46206, EC 2.4.1.165)